Candidate Homo sapiens genes, from OCR of the figure and alias matching: NLRP3, NLRP1, STAT1, STAT3, IL1B

Caption: Drugs targeting inflammasome signaling in MS and EAE. Interferon (IFN) regulates the transcriptional level of signal transducer and activator transcription 1 (STAT1) to suppress activity of the (NLR) family pyrin domain-containing 1 (NLRP1) and NLRP3 inflammasomes. STAT1 target gene products directly repress these inflammasomes. Additionally, IFN/STAT1 pathway increases IL-10 synthesis in macrophages, IL-10-mediated STAT3 activation, and the suppression of interleukin (IL)-1β precursor synthesis by activated STAT3. Ketotifen is an anti-histamine that inhibits mast cell degranulation to block activation of the NLRP3 inflammasome. MCC950 directly targets the NLRP3 NACHT domain and interferes with the Walker B motif function, preventing NLRP3 conformational change and oligomerization. IC100, a humanized monoclonal antibody, binds to apoptosis speck-like staining protein containing a CARD (ASC) and prevents recruitment of ASC into the NLRP3 signaling complex and blocks formation of ASC specks intracellular and extracellularly
Paper: Role of inflammasomes in multiple sclerosis and their potential as therapeutic targets. Vaidya Govindarajan, et al. J Neuroinflammation. 2020;17:260. PMC7469327, F6
Pathway figure: Drugs targeting inflammasome signaling in MS and EAE
